One subsystem of iCBG21FR (BioModels MODEL2102050001), a genome-scale metabolic model of Corynebacterium glutamicum ATCC 13032: 15 reactions and 13 genes.

reaction | equation | compartment | EC | gene rule | PMID
4-amino-4-deoxychorismate synthase | L-Glutamine + Chorismate => L-Glutamate + 4-amino-4-deoxychorismate | cytosol | 2.6.1.85 | lcl_NC_006958_1_prot_WP_011265665_1_967 | -
4-aminobenzoate synthase | 4-amino-4-deoxychorismate => Pyruvate + H+ + 4-Aminobenzoate | cytosol | 4.1.3.38 | lcl_NC_006958_1_prot_WP_011015228_1_2459 | -
Dihydropteroate synthase | 4-Aminobenzoate + 6-hydroxymethyl-dihydropterin pyrophosphate => Dihydropteroate + Diphosphate | cytosol | 2.5.1.15 | lcl_NC_006958_1_prot_WP_003853803_1_2569 or lcl_NC_006958_1_prot_WP_003855021_1_1078 | -
Dihydrofolate synthase | L-Glutamate + Dihydropteroate + ATP => 7,8-Dihydrofolate + ADP + H+ + Phosphate | cytosol | 6.3.2.12, 6.3.2.17 | lcl_NC_006958_1_prot_WP_011265933_1_2258 | -
Dihydrofolate reductase | 7,8-Dihydrofolate + H+ + Nicotinamide adenine dinucleotide phosphate - reduced <=> 5,6,7,8-Tetrahydrofolate + Nicotinamide adenine dinucleotide phosphate | cytosol | 1.5.1.3 | lcl_NC_006958_1_prot_WP_011013924_1_819 | -
Dihydropteroate synthase | 4-Aminobenzoate + 2 Amino 4 hydroxy 6 hydroxymethyl 7 8 dihydropteridine diphosphate => Dihydropteroate + Diphosphate | cytosol | 2.5.1.15 | lcl_NC_006958_1_prot_WP_003853803_1_2569 or lcl_NC_006958_1_prot_WP_003855021_1_1078 | -
Alkaline phosphatase | Dihydroxyacetone phosphate + H2O => Dihydroxyacetone + Phosphate | cytosol | 3.1.3.1, 3.1.3.2, 3.1.3.- | lcl_NC_006958_1_prot_WP_011015136_1_2334 | -
Dihydroxy-acid dehydratase (2,3-dihydroxy-3-methylbutanoate) | (R)-2,3-Dihydroxy-3-methylbutanoate => 3-Methyl-2-oxobutanoate + H2O | cytosol | 4.2.1.9 | lcl_NC_006958_1_prot_WP_003854128_1_1231 or lcl_NC_006958_1_prot_WP_051090343_1_452 | -
Dihydroxy-acid dehydratase (2,3-dihydroxy-3-methylpentanoate) | (R)-2,3-Dihydroxy-3-methylpentanoate => (S)-3-Methyl-2-oxopentanoate + H2O | cytosol | 4.2.1.9 | lcl_NC_006958_1_prot_WP_003854128_1_1231 or lcl_NC_006958_1_prot_WP_051090343_1_452 | -
Folate reductase | Folate + Nicotinamide adenine dinucleotide phosphate - reduced + H+ => 7,8-Dihydrofolate + Nicotinamide adenine dinucleotide phosphate | cytosol | 1.5.1.3 | lcl_NC_006958_1_prot_WP_011013924_1_819 | -
GTP cyclohydrolase I | GTP + H2O => 2-Amino-4-hydroxy-6-(erythro-1,2,3-trihydroxypropyl)dihydropteridine triphosphate + Formate + H+ | cytosol | 3.5.4.16 | lcl_NC_006958_1_prot_WP_011015316_1_2570 | -
Alkaline phosphatase  Dihydroneopterin | 2-Amino-4-hydroxy-6-(erythro-1,2,3-trihydroxypropyl)dihydropteridine triphosphate + 3 H2O => Dihydroneopterin + 2 H+ + 3 Phosphate | cytosol | 3.1.3.1 | lcl_NC_006958_1_prot_WP_011015136_1_2334 | -
Dihydroneopterin aldolase reversible | Dihydroneopterin <=> 6-hydroxymethyl dihydropterin + Glycolaldehyde | cytosol | 4.1.2.25 | lcl_NC_006958_1_prot_WP_003853806_1_2568 | -
GTP cyclohydrolase II | GTP + 3 H2O => 2 5 Diamino 6 hydroxy 4 5 phosphoribosylamino pyrimidine + 2 H+ + Diphosphate + Formate | cytosol | - | lcl_NC_006958_1_prot_WP_003856016_1_1550 | -
2-amino-4-hydroxy-6-hydroxymethyldihydropteridine diphosphokinase | ATP + 2 Amino 4 hydroxy 6 hydroxymethyl 7 8 dihydropteridine => AMP + H+ + 2 Amino 4 hydroxy 6 hydroxymethyl 7 8 dihydropteridine diphosphate | cytosol | - | lcl_NC_006958_1_prot_WP_011015314_1_2567 | -

Subsystem: G cgb00790